Mechanosensory inputs influence pharyngeal activity via ivermectin sensitivity genes
Caenorhabditis elegans pathway, WikiPathways WP1765
Classified as: mechanotransduction pathway; signaling pathway

Steps of the pathway (the order is not curated; it follows the arrows of the diagram):
1. [Harsh tail touch] -> unc-7
2. [Harsh tail touch] -> eat-4
3. [Harsh tail touch] -> avr-14
4. [Harsh tail touch] -> avr-15
5. [Harsh tail touch] -> goa-1
6. [Harsh tail touch] -> eat-18 (lev-10)
7. [Harsh tail touch] -> eat-2
8. [Harsh tail touch] -> egl-30
9. [Harsh tail touch] -> unc-25
10. unc-7 -| [Pumping]
11. eat-4 -| [Pumping]
12. avr-14 -| [Pumping]
13. avr-15 -| [Pumping]
14. goa-1 -| [Pumping]
15. eat-18 (lev-10) -| [Pumping]
16. eat-2 -> [Pumping]
17. egl-30 -> [Pumping]
18. unc-25 catalyses [Pumping]

Gene products (9): unc-7, avr-14, eat-4, goa-1, avr-15, lev-10, eat-2, egl-30, unc-25

Linked pathways: Harsh tail touch; Pumping
References:
- Keane J et al. (2003) Mechanosensory inputs influence Caenorhabditis elegans pharyngeal activity via ivermectin sensitivity genes. Genetics. PMID 12750328